Peptidoglycan biosynthesis in Neisseria gonorrhoeae (strain ATCC 700825 / FA 1090)

Class: Cell wall biogenesis

Member: D-alanine--D-alanine ligase, gene ddl (NGO_1531), UniProt Q5F6M0, EC 6.3.2.4
  2 D-alanine + ATP = D-alanyl-D-alanine + ADP + phosphate + H(+) [RHEA:11224]
  Cofactors: Mg(2+), Mn(2+)
  Location: Cytoplasm
  Function: Cell wall formation.
  Evidence for the pathway: by sequence model
Member: Phospho-N-acetylmuramoyl-pentapeptide-transferase, gene mraY (NGO_1537), UniProt Q5F6L4, EC 2.7.8.13
  UDP-N-acetyl-alpha-D-muramoyl-L-alanyl-gamma-D-glutamyl-meso-2,6-diaminopimeloyl-D-alanyl-D-alanine + di-trans,octa-cis-undecaprenyl phosphate = di-trans,octa-cis-undecaprenyl diphospho-N-acetyl-alpha-D-muramoyl-L-alanyl-D-glutamyl-meso-2,6-diaminopimeloyl-D-alanyl-D-alanine + UMP [RHEA:28386]
  Cofactors: Mg(2+)
  Location: Cell inner membrane; Multi-pass membrane protein
  Evidence for the pathway: by sequence model
Member: Penicillin-binding protein 1A, gene mrcA (NGO_0099), UniProt Q5FAC7, EC 2.4.99.28, 3.4.16.4
  [GlcNAc-(1->4)-Mur2Ac(oyl-L-Ala-gamma-D-Glu-L-Lys-D-Ala-D-Ala)](n)-di-trans,octa-cis-undecaprenyl diphosphate + beta-D-GlcNAc-(1->4)-Mur2Ac(oyl-L-Ala-gamma-D-Glu-L-Lys-D-Ala-D-Ala)-di-trans,octa-cis-undecaprenyl diphosphate = [GlcNAc-(1->4)-Mur2Ac(oyl-L-Ala-gamma-D-Glu-L-Lys-D-Ala-D-Ala)](n+1)-di-trans,octa-cis-undecaprenyl diphosphate + di-trans,octa-cis-undecaprenyl diphosphate + H(+) [RHEA:23708]
  Preferential cleavage: (Ac)2-L-Lys-D-Ala-|-D-Ala. Also transpeptidation of peptidyl-alanyl moieties that are N-acyl substituents of D-alanine.
  Location: Cell inner membrane; Single-pass type II membrane protein
  Function: Cell wall formation. Synthesis of cross-linked peptidoglycan from the lipid intermediates. The enzyme has a penicillin-insensitive transglycosylase N-terminal domain (formation of linear glycan strands) and a penicillin-sensitive transpeptidase C-terminal domain (cross-linking of the peptide subunits). Essential for cell wall synthesis.
Member: Biosynthetic peptidoglycan transglycosylase, gene mtgA (NGO_1603), UniProt Q5F6F6, EC 2.4.99.28
  [GlcNAc-(1->4)-Mur2Ac(oyl-L-Ala-gamma-D-Glu-L-Lys-D-Ala-D-Ala)](n)-di-trans,octa-cis-undecaprenyl diphosphate + beta-D-GlcNAc-(1->4)-Mur2Ac(oyl-L-Ala-gamma-D-Glu-L-Lys-D-Ala-D-Ala)-di-trans,octa-cis-undecaprenyl diphosphate = [GlcNAc-(1->4)-Mur2Ac(oyl-L-Ala-gamma-D-Glu-L-Lys-D-Ala-D-Ala)](n+1)-di-trans,octa-cis-undecaprenyl diphosphate + di-trans,octa-cis-undecaprenyl diphosphate + H(+) [RHEA:23708]
  Location: Cell inner membrane; Single-pass membrane protein
  Evidence for the pathway: by sequence model
Member: UDP-N-acetylglucosamine 1-carboxyvinyltransferase, gene murA (NGO_1918), UniProt Q5F5K6, EC 2.5.1.7
  phosphoenolpyruvate + UDP-N-acetyl-alpha-D-glucosamine = UDP-N-acetyl-3-O-(1-carboxyvinyl)-alpha-D-glucosamine + phosphate [RHEA:18681]
  Location: Cytoplasm
  Function: Cell wall formation. Adds enolpyruvyl to UDP-N-acetylglucosamine.
  Evidence for the pathway: by sequence model
Member: UDP-N-acetylenolpyruvoylglucosamine reductase, gene murB (NGO_0394), UniProt Q5F9J9, EC 1.3.1.98
  UDP-N-acetyl-alpha-D-muramate + NADP(+) = UDP-N-acetyl-3-O-(1-carboxyvinyl)-alpha-D-glucosamine + NADPH + H(+) [RHEA:12248]
  Cofactors: FAD
  Location: Cytoplasm
  Function: Cell wall formation.
  Evidence for the pathway: by sequence model
Member: UDP-N-acetylmuramate--L-alanine ligase, gene murC (NGO_1532), UniProt Q5F6L9, EC 6.3.2.8
  UDP-N-acetyl-alpha-D-muramate + L-alanine + ATP = UDP-N-acetyl-alpha-D-muramoyl-L-alanine + ADP + phosphate + H(+) [RHEA:23372]
  Location: Cytoplasm
  Evidence for the pathway: by sequence model
Member: UDP-N-acetylmuramoylalanine--D-glutamate ligase, gene murD (NGO_1535), UniProt Q5F6L6, EC 6.3.2.9
  UDP-N-acetyl-alpha-D-muramoyl-L-alanine + D-glutamate + ATP = UDP-N-acetyl-alpha-D-muramoyl-L-alanyl-D-glutamate + ADP + phosphate + H(+) [RHEA:16429]
  Location: Cytoplasm
  Function: Cell wall formation. Catalyzes the addition of glutamate to the nucleotide precursor UDP-N-acetylmuramoyl-L-alanine (UMA).
  Evidence for the pathway: by sequence model
Member: UDP-N-acetylglucosamine--N-acetylmuramyl-(pentapeptide) pyrophosphoryl-undecaprenol N-acetylglucosamine transferase, gene murG (NGO_1533), UniProt Q5F6L8, EC 2.4.1.227
  di-trans,octa-cis-undecaprenyl diphospho-N-acetyl-alpha-D-muramoyl-L-alanyl-D-glutamyl-meso-2,6-diaminopimeloyl-D-alanyl-D-alanine + UDP-N-acetyl-alpha-D-glucosamine = di-trans,octa-cis-undecaprenyl diphospho-[N-acetyl-alpha-D-glucosaminyl-(1->4)]-N-acetyl-alpha-D-muramoyl-L-alanyl-D-glutamyl-meso-2,6-diaminopimeloyl-D-alanyl-D-alanine + UDP + H(+) [RHEA:31227]
  Location: Cell inner membrane; Peripheral membrane protein; Cytoplasmic side
  Evidence for the pathway: by sequence model
Member: Glutamate racemase, gene murI (NGO_1500), UniProt Q5F6P9, EC 5.1.1.3
  L-glutamate = D-glutamate [RHEA:12813]
  Evidence for the pathway: by sequence model
